#; yqhV-spoIIIAABCDEFGH

Organism: Bacillus subtilis 168
Source: DBTBS 4.1

Genes; Synonyms; Direction; Genome position; function, COG ID and conserved groups, where given
yqhV; yqgE; -; 2537689..2537970; yqgE-BAC
spoIIIAA; -; 2536690..2537613; COG3854S
spoIIIAB; -; 2536181..2536696
spoIIIAC; -; 2535952..2536158; spoIIIAC-BAC
spoIIIAD; -; 2535544..2535945; spoIIIAD-BAC
spoIIIAE; -; 2534326..2535525
spoIIIAF; -; 2533692..2534312
spoIIIAG; -; 2533010..2533699
spoIIIAH; -; 2532353..2533009
Operon evidence: transcriptional fusions; Northern blotting (5.9 kb transcript)
Reference: Illing N & Errington J (1991), Yoshida K, et al. (2003), Genbank U35252
Comments: Transcriptional fusions showed that spoIIIA contains at least the A, B, and C genes. Northern blotting revealed a yqhV-spoIIIAABCDEFGH transcript. The promoter in front of spoIIIAA may therefore be an internal promoter. BSORF lists a spoIIIAABCDEFGH transcript, in addition to shorter spoIIIAGH and spoIIIAH transcripts.
Binding factor
Regulation; Location; Absolute position; Binding seq.(cis-element); Experimental evidence
YlbO; Negative; ND; ND; ND
Eichenberger P, et al. (2004): AR DB RG
SigE; Promoter; -55:+3; 2537640..2537697; CATAAATAAAGAGAGGCTTGTCATAAAGTCTGCCTCACATCATACATTTTAAAGAAGC
Illing N & Errington J (1991): RG DB PE OV
SpoIIID; Negative; -55:+3; 2537640..2537697; CATAAATAAAGAGAGGCTTGTCATAAAGTCTGCCTCACATCATACATTTTAAAGAAGC
Eichenberger P, et al. (2004): FT AR
SigE; Promoter; -40:+14; 2534009..2534062; AAATAGAAATACAAGCTTCCCAGCGCGCATATATTCTAGAAGAAATGGCTGTCC
Stragier P (2003): personal communication: PE RG Guillot C, et al. (2007): PE
SpoIIID; Negative; -40:+14; 2534009..2534062; AAATAGAAATACAAGCTTCCCAGCGCGCATATATTCTAGAAGAAATGGCTGTCC
Guillot C, et al. (2007): DB,RG,PE,HM
Terminator sequence; Absolute position; Position from stop codon; Free energy [kcal/mol]
Downstream of
AAAAAGCCCGCTAAACAAGCGGGCTTTTTGCGTTGCTGT >>>>>>> <<<<<<<
spoIIIAH
